# Physostigmine salicylate (JAN/USP)
KEGG drug D02418
Also called: Antilirium (TN)

Properties
- Formula: C15H21N3O2. C7H6O3
- Exact mass: 413.1951
- Mol weight: 413.47

Efficacy
- Acetylcholinesterase inhibitor (ophthalmic)

Targets
- ACHE

Pathways of the targets
- Cholinergic synapse (hsa04725)

Class
- Neuropsychiatric agent
- DG01595  Cholinesterase inhibitor
- DG01593  Acetylcholinesterase inhibitor
- Ophthalmic agent
- DG03201  Intraocular pressure lowering agent

Classification
- Anatomical Therapeutic Chemical (ATC) classification > S SENSORY ORGANS > S01 OPHTHALMOLOGICALS > S01E ANTIGLAUCOMA PREPARATIONS AND MIOTICS > S01EB Parasympathomimetics > S01EB05 Physostigmine
- Anatomical Therapeutic Chemical (ATC) classification > V VARIOUS > V03 ALL OTHER THERAPEUTIC PRODUCTS > V03A ALL OTHER THERAPEUTIC PRODUCTS > V03AB Antidotes > V03AB19 Physostigmine
- Drug groups > Neuropsychiatric agent > DG01595  Cholinesterase inhibitor > DG01593  Acetylcholinesterase inhibitor > DG01132  Physostigmine
- Drug groups > Ophthalmic agent > DG03201  Intraocular pressure lowering agent > DG01132  Physostigmine
- Target-based classification of drugs > Enzymes > Hydrolases (EC3) > Carboxylic-ester hydrolases > ACHE

Comment
- Reversible cholinesterase inhibitor
- ATC code: S01EB05 V03AB19
- Chemical structure group: DG01132

Cross-references
- CAS: 57-64-7
- PubChem: 7849476
- ChEBI: 48883
- LigandBox: D02418
- J-GLOBAL: J237.473K
